MNXR172632: versatile peroxidase

Reaction: Oxidized reactive blue 38 (MNXM1100061) + 2 H2O (WATER) = Reactive blue 38 (MNXM1100062) + H2O2 (MNXM732620)
Not balanced or not checked.
EC numbers: 1.11.1.16 (versatile peroxidase)

The same reaction in each source database:
- SABIO-RK 14809: H2O2 + Reactive blue 38 = 2 H2O + Oxidized reactive blue 38
